Organism: Synechocystis sp. (strain ATCC 27184 / PCC 6803 / Kazusa)

Sub-pathway: D-glycero-alpha-D-manno-heptose 7-phosphate and D-glycero-beta-D-manno-heptose 7-phosphate from sedoheptulose 7-phosphate
Step 1 of 1: Phosphoheptose isomerase, gene gmhA (sll0083), UniProt Q55797, EC 5.3.1.28
  2 D-sedoheptulose 7-phosphate = D-glycero-alpha-D-manno-heptose 7-phosphate + D-glycero-beta-D-manno-heptose 7-phosphate [RHEA:27489]
  Cofactors: Zn(2+)
  Location: Cytoplasm
  Evidence for the pathway: by sequence model

Pathway: D-glycero-D-manno-heptose 7-phosphate biosynthesis (carbohydrate biosynthesis) in Synechocystis sp. (strain ATCC 27184 / PCC 6803 / Kazusa).
